Triphosadenine (DCF)
KEGG drug D08646
Also called: ATP

[Properties]
- Formula: C10H16N5O13P3
- Exact mass: 506.9957
- Mol weight: 507.18

[Efficacy]
- Vasodilator

[Targets]
- ADORA

[Pathways of the targets]
- Neuroactive ligand-receptor interaction (hsa04080)

[Classification]
- Anatomical Therapeutic Chemical (ATC) classification > C CARDIOVASCULAR SYSTEM > C01 CARDIAC THERAPY > C01E OTHER CARDIAC PREPARATIONS > C01EB Other cardiac preparations > C01EB10 Adenosine
- Risk category of Japanese OTC drugs > Second-class OTC drugs > Inorganic and organic chemicals > Adenosinetriphosphoric acid
- Target-based classification of drugs > G Protein-coupled receptors > Rhodopsin family > Adenosine > ADORA

[Comment]
- Same as: C00002
- ATC code: C01EB10
- Chemical structure group: DG00243
- Product (DG00243): D00045<JP/US> D02300<JP>

[Cross-references]
- CAS: 56-65-5
- PubChem: 96025329
- PDB-CCD: ATP[PDBj]
- LigandBox: D08646
- NIKKAJI: J10.680A
